Nostoxanthin (cpd15000) in ModelSEED biochemistry

formula C40H56O4, charge 0, mass 600.0; SMILES CC1=C(/C=C/C(C)=C/C=C/C(C)=C/C=C/C=C(C)/C=C/C=C(C)/C=C/C2=C(C)C[C@@H](O)[C@H](O)C2(C)C)C(C)(C)[C@@H](O)[C@H](O)C1; InChIKey JVPASJUYZJKFHY-HWFHZMFDSA-N

Synonyms: (2R,3R,2'R,3'R)-beta,beta-carotene-2,3,2',3'-tetrol

KEGG C16284; MetaCyc CPD-15033

Formed in:
- Caloxanthin => Nostoxanthin (rxn07633)
- NADH + O2 + H+ + Caloxanthin => H2O + NAD + Nostoxanthin (rxn46088)
- 2 NADH + 2 O2 + 2 H+ + Zeaxanthin => 2 H2O + 2 NAD + Nostoxanthin (rxn47845)